Reaction: NADH + H+ + 6-tert-Butyl-2,3-epoxy-5-cyclohexene-1,4-dione <-> NAD+ + 6-tert-Butyl-2,3-epoxy-4(S)-hydroxy-5-cyclohexene-1-one (SABIO-RK)

Rattus norvegicus: 3alpha-hydroxysteroid dehydrogenase (A-specific) (EC 1.1.1.213), Akr1c9 (P23457). Source: Purification and some properties of two enzymes from rat liver cytosol that catalyze carbonyl reduction of 6-tert-butyl-2, 3-epoxy-5-cyclohexene-1,4-dione, a metabolite of 3-tert-butyl-4-hydroxyanisole (PMID 9882448).
  - H+ + NADH + 6-tert-Butyl-2,3-epoxy-5-cyclohexene-1,4-dione => 6-tert-Butyl-2,3-epoxy-4(S)-hydroxy-5-cyclohexene-1-one + NAD+; tissue liver; pH 6, 30 °C; concentration(6-tert-Butyl-2,3-epoxy-5-cyclohexene-1,4-dione) 0.0002 M, Km(NADH) 0.002 M